A compound

Properties:
  Formula: C15H16N2O6S2
  Exact mass: 384.0450
  Mol weight: 384.43

Name of this compound: Ticarcillin
KEGG compound C07139

Comment:
  Same as: D08593

Cross-references:
  CAS: 34787-01-4
  PubChem: 9348
  ChEBI: 9587
  NIKKAJI: J17.850K
